Erfe (MGI:MGI:3606476)
GO-CAM causal activity model. Organism: Mus musculus.

Annotated activities:
- Erfe has identical protein binding; input Erfe [PMID 22351773]
- Erfe acts causally upstream of or within positive regulation of fatty acid transport [PMID 22351773]
- Erfe acts causally upstream of or within regulation of fatty acid metabolic process [PMID 22351773]
Other statements:
- Erfe (located in extracellular region) [PMID 22351773]